Target: SLC5A1
Organism: Homo sapiens
Identifier: P13866
Protein name: Sodium/glucose cotransporter 1

Regulation collected from pathway and interaction resources:
- SP1 (Transcription factor Sp1) induces transcription of SLC5A1 [ExTRI, NTNU.Curated, RegNetwork, TRED, DoRothEA confidence D; PMID 10762614, 18339704, 20060848, 20073493, 20600102]
- HNF1A (Hepatocyte nuclear factor 1-alpha) induces transcription of SLC5A1 [ExTRI, NTNU.Curated; PMID 18656622, 19722712, 20600102]
- CDX2 (Homeobox protein CDX-2) induces transcription of SLC5A1 [ExTRI, GEREDB, NTNU.Curated; PMID 18656622]
- GATA5 (Transcription factor GATA-5) induces transcription of SLC5A1 [ExTRI, GEREDB, NTNU.Curated, TRRUST, DoRothEA confidence D; PMID 18656622]
- HNF1B (Hepatocyte nuclear factor 1-beta) induces transcription of SLC5A1 [ExTRI, GEREDB, NTNU.Curated; PMID 18656622]
- NR3C1 (Glucocorticoid receptor) induces transcription of SLC5A1 [ExTRI, NTNU.Curated; PMID 21222652]
- PER1 (Period circadian protein homolog 1) represses transcription of SLC5A1 [TRRUST; PMID 22526585]
- Small molecules without a cited paper, each acts on SLC5A1: 2733335 [CancerDrugsDB]
- Binding partners, no direction known: HSPA1A [HPRD, SPIKE; PMID 12082088, 16713569]

Intercellular roles and location: cell surface, extracellular, intracellular, plasma membrane, receptor, transmembrane, transporter